protein kinase C epsilon
Class: enzyme
Family: Eta subfamily
Genes: human PRKCE; mouse Prkce; rat Prkce

Ligands:
- Approved drug: ingenol mebutate (activator, activation; pKi 9.8; human; PMID 15126366)
- 10-Me-Aplog-1 (activator, activation; pKi 8.7; human; PMID 22625994)
- RasGRP activator 1 (activator, binding; pKi 7.7; human; PMID 24794745)
- 7-hydroxystaurosporine (inhibitor, inhibition; pIC50 6.3; human; PMID 8022414)
- Ro-32-0432 (inhibitor, inhibition; pIC50 7.0; mouse; PMID 8114006, 8373348)
- balanol (inhibitor, inhibition; pIC50 7.7; human; PMID 8978850)
- chelerythrine (inhibitor, inhibition; pIC50 7.6; human; PMID 18077363)
- ninvosudil (inhibitor, inhibition; pIC50 6.5; human; PMID 20462760)
- sotrastaurin (inhibitor, inhibition; pIC50 8.2; human; PMID 19827831)